CCNF (Homo sapiens): relations recorded in Comparative Toxicogenomics Database
This database curates links between chemicals and genes. Its gene-to-gene pairs are inferred by rule, often only because both genes are linked to the same chemical, so the cited papers may not show a direct effect.

CCNF has its expression controlled by BRCA1 [PMID 25522274]; NOG [PMID 27188386]; TP53 [PMID 19363521].
CCNF is affected by (-)-epigallocatechin 3-gallate [PMID 22079256]; 2,2',4,4'-Tetrabromodiphenyl ether [PMID 19095052, 31173147]; 2-methylcholine [PMID 21179406]; 5-aza-2'-deoxycytidine [PMID 19363521]; Aflatoxin B2 alpha [PMID 30157460]; Arsenic Trioxide [PMID 17530438, 29159499]; CGP 52608 [PMID 28238834]; Copper [PMID 20971185]; Enterolactone [PMID 19167446]; aflatoxin B1 [PMID 30157460]; all-trans-retinoic acid [PMID 15498508, 33167477]; benzo[a]pyrene diol epoxide I [PMID 19150397, 20382639]; benzo[e]pyrene [PMID 30157460]; bis(2-chloroethyl) sulfide [PMID 25102026]; bisphenol A [PMID 21277958, 25181051, 29275510, 34947998]; butanal [PMID 26079696]; cadmium atom [PMID 21120746, 24376830]; calcitriol [PMID 21592394]; cannabidiol [PMID 33244087]; carbamazepine [PMID 24752500]; chlorpromazine [PMID 15924885]; chromium(6+) [PMID 27793765]; cisplatin [PMID 27392435, 27594783]; cobalt dichloride [PMID 19320972]; copper(II) sulfate [PMID 19549813].
CCNF is affected by coumestrol [PMID 19167446]; cyclosporin A [PMID 25562108]; diallyl trisulfide [PMID 34995734]; diclofenac [PMID 24752500]; dicrotophos [PMID 28302478]; dioxygen [PMID 26516004]; dorsomorphin [PMID 27188386]; formaldehyde [PMID 23649840, 27664576]; hydroquinone [PMID 23416264]; irinotecan [PMID 15956246]; leflunomide [PMID 24136188, 28988120]; metformin [PMID 29309887]; methapyrilene [PMID 30157460]; methylisothiazolinone [PMID 31629900]; paclitaxel [PMID 29309887]; palbociclib [PMID 22869556, 24606660]; paracetamol [PMID 22230336]; perfluorononanoic acid [PMID 32588087]; phenethyl isothiocyanate [PMID 26678675]; phenylmercury acetate [PMID 26272509, 27188386]; polychlorobiphenyl [PMID 21334430]; potassium chromate [PMID 22079256]; propanal [PMID 26079696]; quercetin [PMID 14715546]; silicon dioxide [PMID 25895662].
CCNF is affected by sodium arsenite [PMID 12016162, 28595984, 34032870]; sunitinib [PMID 31533062]; tamibarotene [PMID 15498508]; temozolomide [PMID 31758290]; testosterone [PMID 21592394]; thapsigargin [PMID 22378314]; troglitazone [PMID 19140230]; tunicamycin [PMID 22378314]; valproic acid [PMID 29154799]; vanadyl sulfate [PMID 16330358].
CCNF is in a complex with RORA.